Type: chemical
Organism: Homo sapiens

Targets:
1. [this chemical] up-regulates the activity of GPR132 by chemical activation. PMID 31160049

Regulator: 9-HODE
Identifier: CHEBI:72651